Kynu (MGI:MGI:1918039)
GO-CAM causal activity model. Organism: Mus musculus.

Other statements:
- Kynu (located in mitochondrion) [high throughput direct assay: PMID 18614015]